Carcinoma, Transitional Cell
Organism: Homo sapiens
Source: DisGeNet, disease

Members (32):
AMBP, APAF1, ARID1A, CCND1, CDKN1A, CHD6, CREBBP, CSF3, DAPK1, EP300, ESPL1, ESR2, FGFR3, GGH, GPX1, HRAS, HRH2, IFNA2, IFNB1, IGFBP3, KDM6A, KMT2A, KMT2C, NCOR1, PABPC1, PLAU, PTGS2, STAG2, TACC3, TNF, TP53, VDR